Methionine degradation

Source: MetaCrop pathway diagram (crop plants)
Compartment: cytosol

Processes:
1. L-methionine + ATP => PP + S-adenosyl-L-methionine + P
   catalysed by: methionine adenosyltransferase (EC 2.5.1.6)
2. S-adenosyl-L-methionine => CH3 + S-adenosyl-L-homocysteine
   catalysed by: 2.1.1.-
3. S-adenosyl-L-homocysteine + H2O <=> adenosine + L-homocysteine
   catalysed by: EC 3.3.1.1 (now EC 3.13.2.1)
4. L-methionine + H2O => NH3 + methanethiol + 2-oxobutanoate
   catalysed by: methionine gamma-lyase (EC 4.4.1.11)
